Reaction: D-Galactose (MNXM1364488) + Keratan sulfate II (core 2-linked), degradation product 6 (MNXM8808) = Keratan sulfate II (core 2-linked), degradation product 5 (MNXM6304) + H2O (WATER)
Not balanced or not checked.
Compounds:
- D-Galactose (MNXM1364488; biggM:gal), C6H12O6, charge 0, SMILES OC[C@H]1O[C@H](O)[C@H](O)[C@@H](O)[C@H]1O
- Keratan sulfate II (core 2-linked), degradation product 6 (MNXM8808; biggM:ksii_core2_deg6)
- Keratan sulfate II (core 2-linked), degradation product 5 (MNXM6304; biggM:ksii_core2_deg5)
- H2O (WATER; mnx:WATER), H2O, charge 0, SMILES [H]O[H]

The same reaction in each source database:
- BiGG: D-Galactose + Keratan sulfate II (core 2-linked), degradation product 6 = H2O H2O + Keratan sulfate II (core 2-linked), degradation product 5

Names: Beta-galactosidase, lysosomal

Source identifiers: BiGG GALASE17ly
MetaNetX MNXR99941
